L-tryptophan degradation V (side chain pathway) (MetaCyc pathway)

24 reactions in ModelSEED biochemistry, ordered through shared intermediates.

1. NAD + Tryptophol <=> NADH + H+ + Indoleacetaldehyde
  indole-3-ethanol:NAD+ oxidoreductase, rxn01938; EC 1.1.1.190; dG'0 6.9 +/- 0.3 kcal/mol (eQuilibrator)
2. H2O + NAD + Indoleacetaldehyde => NADH + 2 H+ + Indoleacetate
  Indole-3-acetaldehyde:NAD+ oxidoreductase, rxn01937; EC 1.2.1.3; dG'0 -8.6 +/- 0.4 kcal/mol (eQuilibrator)
3. O2 + 2 H+ + Indoleacetate => H2O + indole-3-glycolate
  RXN-5421.c, rxn24072; EC 1.13.99.3
4. indole-3-glycolate => 2 H+ + indole-3-glyoxylate
  RXN-5441.c, rxn24076; EC 1.13.99.3; dG'0 -7.1 +/- 0.5 kcal/mol (eQuilibrator)
5. NADP + Tryptophol <=> NADPH + H+ + Indoleacetaldehyde
  indole-3-ethanol:NADP+ oxidoreductase, rxn01939; EC 1.1.1.191, 1.1.1.2; dG'0 6.9 +/- 0.3 kcal/mol (eQuilibrator)
6. H2O + NADP + Indoleacetaldehyde => NADPH + 2 H+ + Indoleacetate
  RXN-5581.c.metaexp.NADP_NADPH, rxn09882; EC 1.2.1.5; dG'0 -8.6 +/- 0.4 kcal/mol (eQuilibrator)
7. O2 + Indoleacetate + Donor-H2 <=> H2O + Acceptor + indole-3-glycolate
  unnamed reaction, rxn47947
8. Acceptor + indole-3-glycolate <=> Donor-H2 + indole-3-glyoxylate
  unnamed reaction, rxn41397
9. O2 + L-Tryptophan + 3 H+ => H2O + CO2 + NH3 + Indoleacetaldehyde
  RXN-5402.c, rxn24070; EC 1.13.99.3
10. O2 + 2 H+ + Indoleacetaldehyde => H2O + 3-Indoleglycolaldehyde
  RXN-5422.c, rxn24073; EC 1.13.99.3
11. 3-Indoleglycolaldehyde => 2 H+ + 3-indoleglyoxal
  RXN-5403.c, rxn24071; dG'0 -6.6 +/- 0.5 kcal/mol (eQuilibrator)
12. H2O + 3-indoleglyoxal + Acceptor <=> H+ + Donor-H2 + indole-3-glyoxylate
  RXN-5445.c, rxn24080; EC 1.2.1.5
13. O2 + 2 H+ + Tryptophol => H2O + indole-3-glycol
  RXN-5423.c, rxn24074; EC 1.13.99.3
14. NAD + indole-3-glycol <=> NADH + H+ + 3-Indoleglycolaldehyde
  RXN-5424.c, rxn24075; EC 1.1.1.1; dG'0 6.4 +/- 0.3 kcal/mol (eQuilibrator)
15. H2O + 3-Indoleglycolaldehyde + Acceptor <=> H+ + Donor-H2 + indole-3-glycolate
  RXN-5442.c, rxn24077; EC 1.2.1.5
16. Tryptophol + NAD-P-OR-NOP <=> H+ + Indoleacetaldehyde + NADH-P-OR-NOP
  RXN-5603.c, rxn24107; EC 1.1.1.71
17. H2O + Indoleacetaldehyde + NAD-P-OR-NOP <=> 2 H+ + Indoleacetate + NADH-P-OR-NOP
  RXN-5581.c, rxn24106; EC 1.2.1.5
18. O2 + Tryptophol + Donor-H2 <=> H2O + Acceptor + indole-3-glycol
  unnamed reaction, rxn40665; EC 1.13.99.-
19. indole-3-glycol => 2 H+ + indole-3-ketol
  RXN-5443.c, rxn24078; EC 1.13.99.3; dG'0 -7.1 +/- 0.5 kcal/mol (eQuilibrator)
20. NAD + indole-3-ketol <=> NADH + H+ + 3-indoleglyoxal
  RXN-5444.c, rxn24079; EC 1.1.1.1; dG'0 6.9 +/- 0.3 kcal/mol (eQuilibrator)
21. O2 + L-Tryptophan + H+ + Donor-H2 <=> H2O + CO2 + NH3 + Indoleacetaldehyde + Acceptor
  unnamed reaction, rxn44398
22. O2 + Indoleacetaldehyde + Donor-H2 <=> H2O + 3-Indoleglycolaldehyde + Acceptor
  unnamed reaction, rxn46168
23. 3-Indoleglycolaldehyde + Acceptor <=> 3-indoleglyoxal + Donor-H2
  unnamed reaction, rxn46226
24. Acceptor + indole-3-glycol <=> Donor-H2 + indole-3-ketol
  unnamed reaction, rxn45080

Classes: L-tryptophan Degradation; Proteinogenic Amino Acid Degradation; Amino Acid Degradation; Degradation/Utilization/Assimilation